KDR (kinase insert domain receptor)
Homo sapiens, Phospho.ELM

Substrates and sites (2):
- ENSP00000261937: Y1230 SLQRHSLAARYYNWVSFPGCL; Y1231 LQRHSLAARYYNWVSFPGCLA; Y1265 FEEFPMTPTTYKGSVDNQTDS; PMID 12881528
- KDR (kinase insert domain receptor): Y951 KGARFRQGKDYVGAIPVDLKR; Y996 VEEEEAPEDLYKDFLTLEHLI; Y1054 ICDFGLARDIYKDPDYVRKGD; Y1175 QANAQQDGKDYIVLPISETLS; Y1214 EEEVCDPKFHYDNTAGISQYL; PMID 10579917, 11387210, 12023952
